Reaction: 3 Malonyl-CoA + Cinnamoyl-CoA <-> Unknown + 4 Coenzyme A + 3 CO2 (SABIO-RK)

Ruta graveolens: acridone synthase (EC 2.3.1.159), ACS2 (Q9FSC0). Source: Expanding the biosynthetic repertoire of plant type III polyketide synthases by altering starter molecule specificity (PMID 11959984).
  - Malonyl-CoA + Cinnamoyl-CoA => Unknown + Coenzyme A + CO2; recombinant; pH 7, 25 °C; Km(Cinnamoyl-CoA) 1.02e-05 M, kcat/Km(Cinnamoyl-CoA) 106 M^-1 s^-1, concentration(Cinnamoyl-CoA) 5e-07 to 0.00018 M, kcat 0.001167 s^-1, concentration(Malonyl-CoA) 0.0005 M